# G protein-activated inward rectifier potassium channel 4 (gene KCNJ5, UniProt P48544, HMDBP08743, locus 11q24); also called CIR, Cardiac inward rectifier, GIRK-4, Heart KATP channel, IRK-4, Inward rectifier K(+) channel Kir3.4, KATP-1, Potassium channel, inwardly rectifying subfamily J member 5

Organism: Homo sapiens
Location: Membrane; Multi-pass membrane protein
General function: Involved in inward rectifier potassium channel activity
Specific function: This potassium channel is controlled by G proteins. Inward rectifier potassium channels are characterized by a greater tendency to allow potassium to flow into the cell rather than out of it. Their voltage dependence is regulated by the concentration of extracellular potassium; as external potassium is raised, the voltage range of the channel opening shifts to more positive voltages. The inward rectification is mainly due to the blockage of outward current by internal magnesium. Can be blocked by external barium
Domains: IRK (PF01007)

## Pathways
Acebutolol Action Pathway (SMP00296); Alprenolol Action Pathway (SMP00297); Amiodarone Action Pathway (SMP00665); Amlodipine Action Pathway (SMP00376); Arbutamine Action Pathway (SMP00664); Atenolol Action Pathway (SMP00298); Betaxolol Action Pathway (SMP00299); Bevantolol Action Pathway (SMP00668); Bisoprolol Action Pathway (SMP00300); Bopindolol Action Pathway (SMP00657); Bupranolol Action Pathway (SMP00670); Carteolol Action Pathway (SMP00658); Carvedilol Action Pathway (SMP00367); Diltiazem Action Pathway (SMP00359); Disopyramide Action Pathway (SMP00325); Dobutamine Action Pathway (SMP00662); Epinephrine Action Pathway (SMP00661); Esmolol Action Pathway (SMP00301); Felodipine Action Pathway (SMP00377); Flecainide Action Pathway (SMP00331); Fosphenytoin (Antiarrhythmic) Action Pathway (SMP00326); Ibutilide Action Pathway (SMP00332); Isoprenaline Action Pathway (SMP00663); Isradipine Action Pathway (SMP00378); Labetalol Action Pathway (SMP00368); Levobunolol Action Pathway (SMP00666); Lidocaine (Antiarrhythmic) Action Pathway (SMP00328); Metipranolol Action Pathway (SMP00667); Metoprolol Action Pathway (SMP00302); Mexiletine Action Pathway (SMP00329); Muscle/Heart Contraction (SMP00588); Nadolol Action Pathway (SMP00303); Nebivolol Action Pathway (SMP00366); Nifedipine Action Pathway (SMP00379); Nimodipine Action Pathway (SMP00380); Nisoldipine Action Pathway (SMP00381); Nitrendipine Action Pathway (SMP00382); Oxprenolol Action Pathway (SMP00304); Penbutolol Action Pathway (SMP00305); Phenytoin (Antiarrhythmic) Action Pathway (SMP00327); Pindolol Action Pathway (SMP00306); Practolol Action Pathway (SMP00669); Procainamide (Antiarrhythmic) Action Pathway (SMP00324); Propranolol Action Pathway (SMP00307); Quinidine Action Pathway (SMP00323); Sotalol Action Pathway (SMP00660); Timolol Action Pathway (SMP00659); Tocainide Action Pathway (SMP00330); Verapamil Action Pathway (SMP00375)

## Associated metabolites
Magnesium; Glyburide (PMID 11752352); Ethanol (PMID 19342616, 24145411)

## Gene Ontology
Component: membrane; cell part
Function: ion transmembrane transporter activity; g-protein activated inward rectifier potassium channel activity; inward rectifier potassium channel activity; voltage-gated potassium channel activity; potassium channel activity; cation channel activity; ion channel activity; substrate-specific transmembrane transporter activity; transmembrane transporter activity; transporter activity
Process: cation transport; ion transport; transport; monovalent inorganic cation transport; potassium ion transport; establishment of localization

## References
PMID 15489334, PMID 16554811, PMID 10659995, PMID 8047164, PMID 8524415, PMID 8558261, PMID 8834003